EFS: innate immunity interactions
Curated in InnateDB. Organism: Homo sapiens.

BLK interacts with EFS (physical association). two hybrid, PMID 25416956
PLCG1 interacts with EFS (physical association). peptide array, PMID 17474147